isoconazole
Homo sapiens, Comparative Toxicogenomics Database, MeSH C020382

Isoconazole results in decreased activity of protein:
- KCNH2 (PMID 28551711)
